Noncoding RNAs in cancer lipid metabolism
The role of noncoding RNAs in cancer lipid metabolism. Ye Wang, et al. Front Oncol. 2022;12:1026257. PMC9704363, F5

(A) CircWHSC1 acts as a competitive endogenous RNA by sponging miR-195-5p, and miR-195-5p directly targets FASN mRNA. miR-195-5p overexpression inhibits FASN expression and activates its downstream AMPK pathway; (B) lncRNA HULC forms a positive feedback loop to promote adipogenesis and enhance tumor proliferation through the HULC/miR-9/PPARA/ACSL1/cholesterol/RXRA/HULC pathway.

Possible Homo sapiens genes, matched automatically to the figure's text: FASN, MTOR, AN, HULC, PPARA, RARA, ACSL1
